A lipid-related gene of Arabidopsis thaliana (LIPID MAPS Proteome Database).

EC Number: 3.1.1.-
Similarity: Belongs to the 'GDSL' lipolytic enzyme family. {ECO:0000305}.
Subcellular Location: Secreted {ECO:0000305}.
BioCyc pathways: sinapate ester biosynthesis
GO function: hydrolase activity, acting on ester bonds (IEA)
GO process: lipid catabolic process (IEA)
GO component: extracellular region (IEA)
Domains: Lipase, GDSL

This is AT5G45910, GDSL esterase/lipase (Arabidopsis thaliana).